Role of areca nut induced JNK/ATF2/Jun axis in the activation of TGFB pathway in precancerous Oral Submucous Fibrosis
Role of areca nut induced JNK/ATF2/Jun axis in the activation of TGF-β pathway in precancerous Oral Submucous Fibrosis. Ila Pant, et al. Sci Rep. 2016;6:34314. PMC5052620, Figure 10

Areca nut acts on muscarinic acid receptors to release calcium and activate CAMKII. It also induces intracellular reactive oxygen species (ROS). CAMKII and ROS together activate JNK which subsequently phosphorylates ATF2 and c-Jun transcription factors. The two transcription factors induce TGF-β2 promoter. The translated TGF-β protein can now activate the canonical SMAD signaling pathway and auto-induce TGF-β and other targets *22 in epithelial cells.

Candidate Homo sapiens genes, from OCR of the figure and alias matching: SMAD2, SMAD3, BMP7, ATF2, JUN, THBS1
